Regulon: NikR regulon
Species: Methylibium petroleiphilum PM1
Database: RegPrecise 3
Biological process: Nickel homeostasis
Effector: Nickel ion, (Ni2+)
Regulator family: NikR
Regulator locus tag: Mpe_A2805
Regulog: NikR - Comamonadaceae
Regulator type: Transcription factor
Regulation mode: repressor
Size: 7 genes in 2 operons
Method: comparative genomics reconstruction; positions are relative to the first gene's start codon

Regulated operons:
- omp_Ni-2. Site: GTATGAG-(13)-ATCTTAC at -108 (score 7). Genes: omp_Ni-2 (Mpe_A2798): Predicted outer membrane nickel transporter, TonB-dependent family.
- omp_Ni-nikK-nikN-nikM-nikQ-nikO. Site: GTATGAA-(13)-ATCATAC at -76 (score 7.6). Genes: omp_Ni (Mpe_A2804): Predicted outer membrane nickel transporter, TonB-dependent family; nikK (Mpe_A2803): Additional periplasmic component NikK of nickel ECF transporter; nikN (Mpe_A2802): Additional substrate-specific component NikN of nickel ECF transporter; nikM (Mpe_A2801): Substrate-specific component NikM of nickel ECF transporter; nikQ (Mpe_A2800): Transmembrane component NikQ of energizing module of nickel ECF transporter; nikO (Mpe_A2799): ATPase component NikO of energizing module of nickel ECF transporter.
